GNRH1: innate immunity interactions
Curated in InnateDB. Organism: Homo sapiens.

- ACE cleaves GNRH1 (protein cleavage; GNRH1 as enzyme target, ACE as enzyme). cleavage assay, epithelial cell, ovary cell line, PMID 7683654